# CD99
Organism: Homo sapiens
Identifier: P14209
Protein name: CD99 antigen

Regulation collected from pathway and interaction resources:
1. CD99 (CD99 antigen) acts on CD99 [CellChatDB, Cellinker; PMID 21838920]
2. SP1 (Transcription factor Sp1) induces transcription of CD99 [DoRothEA-A, ExTRI, HTRI, HTRIdb, RegNetwork, TRED, TRRUST, DoRothEA confidence A; PMID 11369656, 17473187, 22083306, 8460398]
3. AR (Androgen receptor) regulates transcription of CD99 [HTRIdb; PMID 20610535]
4. hsa-miR-30a-5p targets the mRNA of CD99 [miRTarBase; PMID 22986530]
5. Binding partners, no direction known: PPIA [BioGRID, HPRD, Lit-BM-17; PMID 15388255]; UBQLN1 [HPRD, SPIKE; PMID 16189514, 16713569]; UBQLN4 [HPRD, SPIKE; PMID 16713569]

Intercellular roles and location: adhesion, cell adhesion, cell surface, cell surface ligand, extracellular, intracellular, ligand, plasma membrane, plasma membrane transmembrane, receptor, secreted, transmembrane